Pathway figure: Simplified Version of the Canonical Wnt/ Beta-Catenin Pathway
Paper: A Review on Dietary Intervention in Obesity Associated Colon Cancer. N H Roslan, et al. Asian Pac J Cancer Prev. 2019;20(5):1309-1319. PMC6857900, Figure 2
Text mining of the figure suggests these Homo sapiens genes: APC, GSK3B, CTNNB1

Caption: A Simplified Version of the Canonical Wnt/ Beta-Catenin Pathway. Absence of Wnt/Ligand (2A); With Wnt/Ligand (2B). (Adapted from: Van de Flier et al., 2007)
